Candidate Homo sapiens genes, from OCR of the figure and alias matching: MSX1, PAEP, ADH5, FMN1, WDTC1

Caption: Native and engineered metabolic pathways involved in hydrogen production by E. coli. On the right is shown the main multiple pathways of mixed acid fermentation. Key enzymes and enzyme complexes are indicated by either the genetic nomenclature or the commonly used pathway abbreviation: Phosphoenolpyruvate (PEP); Phosphoenolpyruvate carboxylase (PEPC); Fumarate reductase (frdC); Lactate dehydrogenase (ldhA); Pyruvate formate lyase (PFL); Formate hydrogen lyase (FHL); Hydrogenase 3 (Hyd 3); formate dehydrogenase-H (FDHH); Uptake hydrogenases; hydrogenase 1 (Hyd 1) and hydrogenase 2 (Hyd 2); fumarase (fumB); fumurate reductase (frdC). Points where NADH is produced or consumed are noted. On the left is a schematic of the SH hydrogenase, which, if functional, might consume NADH, reducing protons to hydrogen.
Paper: Increasing the metabolic capacity of Escherichia coli for hydrogen production through heterologous expression of the Ralstonia eutropha SH operon. Dipankar Ghosh, et al. Biotechnol Biofuels. 2013;6:122-122. PMC3765991, Figure 1
Pathway figure: Native and engineered metabolic pathways involved in hydrogen production by E
